Reaction: ITP + N-acetyl-D-galactosamine = IDP + N-acetyl-alpha-D-galactosamine 1-phosphate + H(+)
Mass and charge balanced.
Compounds:
- ITP (MNXM1103428; chebi:61402), C10H11N4O14P3, charge -4, SMILES O=C1NC=NC2=C1N=CN2[C@@H]1O[C@H](COP(=O)([O-])OP(=O)([O-])OP(=O)([O-])[O-])[C@@H](O)[C@H]1O
- N-acetyl-D-galactosamine (MNXM1105933; chebi:28037), C8H15NO6, charge 0, SMILES CC(=O)N[C@H]1C(O)O[C@H](CO)[C@H](O)[C@@H]1O
- IDP (MNXM1104559; chebi:58280), C10H11N4O11P2, charge -3, SMILES O=C1NC=NC2=C1N=CN2[C@@H]1O[C@H](COP(=O)([O-])OP(=O)([O-])[O-])[C@@H](O)[C@H]1O
- N-acetyl-alpha-D-galactosamine 1-phosphate (MNXM1105799; chebi:61970), C8H14NO9P, charge -2, SMILES CC(=O)N[C@H]1[C@@H](OP(=O)([O-])[O-])O[C@H](CO)[C@H](O)[C@@H]1O
- H(+) (MNXM1; mnx:PROTON), H, charge 1, SMILES [H+]

The same reaction in each source database:
- BiGG: H+ + IDP C10H11N4O11P2 + N-Acetyl-D-galactosamine 1-phosphate = ITP C10H11N4O14P3 + N-Acetyl-D-galactosamine
- VMH: N-acetyl-D-galactosamine + ITP(3-) => h + N-Acetyl-D-galactosamine 1-phosphate + IDP(3-)

Names: N-acetylgalactosamine kinase (ITP)

Source identifiers: BiGG ACGALK2, VMH ACGALK2
MetaNetX MNXR95242
